Network: Acetylcholine metabolism and transport in neuron
KEGG network element N01896, Homo sapiens
Type: Reference

## Definition
Acetylcholine -- ACHE -> Choline(extracellular) -- SLC5A7 -> Choline(cyto) -- CHAT -> Acetylcholine(cyto) -- SLC18A3 -> Acetylcholine(vesicular)

## Steps
1) Acetylcholine is converted or moved to Choline(extracellular) (Choline) by ACHE.
2) Choline(extracellular) is converted or moved to Choline(cyto) (Choline) by SLC5A7.
3) Choline(cyto) is converted or moved to Acetylcholine(cyto) (Acetylcholine) by CHAT.
4) Acetylcholine(cyto) is converted or moved to Acetylcholine(vesicular) (Acetylcholine) by SLC18A3.

## Metabolites
* Acetylcholine (C01996)
* Choline (C00114)

## Genes
* ACHE; acetylcholinesterase (Yt blood group) (GeneID 43)
* SLC5A7; solute carrier family 5 member 7 (GeneID 60482)
* CHAT; choline O-acetyltransferase (GeneID 1103)
* SLC18A3; solute carrier family 18 member A3 (GeneID 6572)

## Network maps
* Neuroactive ligand signaling (nt06544)

## Pathways
* Cholinergic synapse (hsa04725)
* Neuroactive ligand signaling (hsa04082)

## References
* Nimgampalle M et al. Neurotransmitter systems in the etiology of major neurological disorders: Emerging insights and therapeutic implications. Ageing Res Rev 89:101994 (2023) doi:10.1016/j.arr.2023.101994
* Oleksak P et al. Neuropharmacology of Cevimeline and Muscarinic Drugs-Focus on Cognition and Neurodegeneration. Int J Mol Sci 22:ijms22168908 (2021) doi:10.3390/ijms22168908
* Wang Y et al. Cholinergic Signaling, Neural Excitability, and Epilepsy. Molecules 26:molecules26082258 (2021) doi:10.3390/molecules26082258
